Organism: Plasmodium falciparum 3D7
Source: Malaria Parasite Metabolic Pathways (MPMP)

Proteins in the map:
- ARF1GAP: PF3D7_0804900 (GTPase-activating protein, putative)
- ARF1-GDP: PF3D7_0920500 (ADP-ribosylation factor, putative); PF3D7_1020900 (ADP-ribosylation factor 1); PF3D7_1034700 (ADP-ribosylation factor, putative); PF3D7_1316200 (ADP-ribosylation factor, putative); PF3D7_1359800 (ADP-ribosylation factor, putative); PF3D7_1442000 (ADP-ribosylation factor, putative)
- ARF1GEF: PF3D7_0508500 (nd6 protein, putative); PF3D7_1244600 (ADP-ribosylation factor GTPase-activating protein 1, arfgap1); PF3D7_1442900 (sec7 domain-containing protein arfgef, putative)
- ATPase: PF3D7_1011200 (bet1-like protein, putative)
- COPI associated protein: PF3D7_1238000 (COPI associated protein, putative)
- COPI coatamer: PF3D7_0415400 (coatomer subunit zeta, putative); PF3D7_0606700 (coatomer alpha subunit, putative); PF3D7_0808400 (coatomer subunit epsilon, putative); PF3D7_0905900 (coatomer subunit beta, putative); PF3D7_1134800 (coatomer subunit delta); PF3D7_1145100 (coatomer subunit gamma, putative); PF3D7_1429800 (coatamer beta subunit, putative)
- p24: PF3D7_0422100 (transmembrane emp24 domain-containing protein, putative); PF3D7_0526900 (transmembrane emp24 domain-containing protein, putative); PF3D7_1314500 (transmembrane emp24 domain-containing protein, putative); PF3D7_1333300 (transmembrane emp24 domain-containing protein, putative)
- PRELID: PF3D7_1324400 (PRELI domain-containing protein, putative)
- SEC16: PF3D7_1119900 (protein transport protein sec16, putative)
- SNARE: PF3D7_0314100 (vesicle transport v-SNARE protein, putative); PF3D7_0320100 (protein transport protein SEC22); PF3D7_0910600 (SNARE protein); PF3D7_1243000 (syntaxin-16, putative); PF3D7_1303200 (SNARE protein, putative); PF3D7_1324700 (SNARE protein, putative); PF3D7_1448600 (SNARE protein, putative)

This is the pathway Classical COPI-mediated vesicular transport

Category: Physiology > Intracellular traffic
